Compound: cis-4,5-Dihydroxy-4,5-dihydropyrene
KEGG compound C18249
Also called: cis-4,5-Dihydro-4,5-pyrenediol

Properties
Formula: C16H12O2
Exact mass: 236.0837
Mol weight: 236.26

Reactions
Pyrene + Oxygen <=> cis-4,5-Dihydroxy-4,5-dihydropyrene (R09161, EC 1.14.-.-)
cis-4,5-Dihydroxy-4,5-dihydropyrene + NAD+ <=> 4,5-Dihydroxypyrene + NADH + H+ (R09162, EC 1.3.1.29)

Pathways
Polycyclic aromatic hydrocarbon degradation (map00624)
Microbial metabolism in diverse environments (map01120)

Cross-references
PubChem: 103061431
